Regulator: EGR1 (early growth response 1) (part 1 of 2)
Species: Homo sapiens
Database: CollecTRI2
Regulator class: DNA-binding transcription factor
Content: signed links from curated resources and from text mining of abstracts (ExTRI2); counts in brackets are statements of an increase or a decrease

Activated targets (421):
- ABCB1 (ATP binding cassette subfamily B member 1): ExTRI2, TRRUST, TFactS, SIGNOR, DoRothEA_A (15 up, 0 down); PMID 11488907, 7565762, 10392899, 10860921, 23478574, 12683994, 11734301
- ACAA2: ExTRI2 (2 up, 0 down); PMID 35813467
- ACE: ExTRI2, TRRUST, TFactS, DoRothEA_A (6 up, 0 down); PMID 12433834, 14679188, 31887396, 26486174
- ACHE: ExTRI2, TRRUST, TFactS, DoRothEA_A (6 up, 2 down); PMID 7559515, 7829523, 9571041, 36968493, 9789819, 30511454
- ACKR3: ExTRI2; PMID 33990633
- ACTA2: ExTRI2, NTNU Curated (2 up, 2 down); PMID 19261809, 29854821, 30462533
- ACVR1: ExTRI2, NTNU Curated; PMID 24047559
- ADAM17: ExTRI2 (2 up, 0 down); PMID 34862128, 37188605
- ADAMTS1: ExTRI2 (3 up, 0 down); PMID 34348778
- ADAMTS13: NTNU Curated (2 up, 0 down); PMID 19925787, 22433566
- ADAMTS16: ExTRI2, GEREDB (2 up, 0 down); PMID 19635554
- AGER: ExTRI2 (3 up, 0 down); PMID 24480450, 18390831
- AICDA: ExTRI2 (5 up, 0 down); PMID 23363221, 25834572
- ALOX15: ExTRI2 (2 up, 0 down); PMID 20861348
- ALOX5 (arachidonate 5-lipoxygenase): ExTRI2, HTRI, TRRUST, TFactS, DoRothEA_A (3 up, 1 down); PMID 10436859, 9062372, 15517885, 38062004, 9806899, 17761955, 16364163, 18525291 and 2 more
- ALOX5AP: ExTRI2, GEREDB (4 up, 0 down); PMID 20448047, 21495793
- ALPP: ExTRI2 (2 up, 0 down); PMID 24749562, 33202358
- ANGPTL4: ExTRI2, DoRothEA_A; PMID 37987244
- AP2B1: ExTRI2 (2 up, 0 down); PMID 9737980, 12433834
- APEX1: ExTRI2, GEREDB, DoRothEA_A (3 up, 0 down); PMID 15788231
- APOA1: ExTRI2, TFactS, NTNU Curated, DoRothEA_A (9 up, 2 down); PMID 7896852, 8175747, 9541501, 12107072
- APP: ExTRI2 (4 up, 0 down); PMID 30548663, 27576688, 28641077
- ARC: ExTRI2, NTNU Curated (2 up, 0 down); PMID 16287845, 21887136, 27728875
- AREG: ExTRI2, TFactS, GEREDB, DoRothEA_A (2 up, 0 down); PMID 20190820, 36473866
- ARRB2 (arrestin beta 2): ExTRI2; PMID 37783676
- ATF3: ExTRI2, HTRI, TRRUST, NTNU Curated, DoRothEA_A (16 up, 1 down); PMID 16489044, 21205742, 18719024, 17764926, 16079301, 22230687, 35746681, 27190312
- ATG4B (autophagy related 4B cysteine peptidase): ExTRI2, GEREDB (5 up, 0 down); PMID 18830406, 28134935
- ATL1: ExTRI2; PMID 24819335
- ATP2B2 (ATPase plasma membrane Ca2+ transporting 2): ExTRI2; PMID 28532435
- AXIN1: ExTRI2 (2 up, 0 down); PMID 27697743
- BACE1: ExTRI2 (9 up, 0 down); PMID 27576688, 30548663, 35675207, 28641077
- BAG3: ExTRI2 (3 up, 0 down); PMID 30514177, 18469860
- BAX: ExTRI2, NTNU Curated, Pavlidis2021, DoRothEA_A (18 up, 0 down); PMID 19137013, 14965266, 21642427, 22648623, 29383185, 33973090, 36759943, 29719592 and 2 more
- BCAR1: ExTRI2, TRRUST, SIGNOR, DoRothEA_A (6 up, 0 down); PMID 22431919
- BCL2A1: ExTRI2, GEREDB (3 up, 0 down); PMID 17257596, 12553721
- BCL2L11: ExTRI2, GEREDB, NTNU Curated (16 up, 0 down); PMID 20676141, 21451041, 32547612, 25147211, 28125090, 27452907, 26917778
- BGLAP: ExTRI2 (2 up, 0 down); PMID 32324256, 33202358
- BGN: ExTRI2; PMID 28266660
- BMAL1: ExTRI2 (4 up, 0 down); PMID 26471974, 29138967, 31958455
- BMPR2 (bone morphogenetic protein receptor type 2): ExTRI2 (2 up, 0 down); PMID 16297860, 27162618
- BRCA1: ExTRI2, NTNU Curated (3 up, 0 down); PMID 23433111
- BRD4: ExTRI2 (4 up, 0 down); PMID 36250963, 37634812
- BTG2: ExTRI2 (4 up, 0 down); PMID 36759943, 34294125
- CACNA1H: ExTRI2, TRRUST, NTNU Curated, Pavlidis2021, DoRothEA_A (11 up, 0 down); PMID 22431737, 23929524, 30792272, 26256074, 31527367
- CACYBP: ExTRI2; PMID 29197151
- CALCA: ExTRI2 (2 up, 0 down); PMID 22431737
- CAMK2G: ExTRI2 (2 up, 0 down); PMID 22796292
- CARM1: ExTRI2; PMID 25064859
- CARTPT: ExTRI2 (3 up, 0 down); PMID 20534729, 21062423, 22936273
- CASP9: ExTRI2; PMID 21271225
- CAT: ExTRI2, TFactS, DoRothEA_A (3 up, 0 down); PMID 11479230, 1906159
- CAV1 (caveolin 1): ExTRI2, NTNU Curated (2 up, 4 down); PMID 23091071, 26861687
- CBLB: ExTRI2; PMID 29513566
- CCDC88A: ExTRI2; PMID 37478565
- CCL2: ExTRI2, CytReg (11 up, 1 down); PMID 24337575, 20016208, 34239022, 22677361, 18281687, 34499269, 12468449, 22345187 and 6 more
- CCL25: ExTRI2, NTNU Curated (2 up, 0 down); PMID 14557062
- CCL4: ExTRI2, GEREDB (2 up, 0 down); PMID 12734378, 15569263
- CCL5: ExTRI2; PMID 15528202
- CCN1: TFactS, NTNU Curated (2 up, 0 down); PMID 21995436
- CCN2: ExTRI2 (2 up, 0 down); PMID 37625675, 22147081, 19088428, 29520172
- CCND1: ExTRI2, HTRI, TRRUST, NTNU Curated, DoRothEA_A (21 up, 1 down); PMID 11502738, 20590664, 19850937, 31966355, 16926376, 36809385, 16267018, 29246166 and 7 more
- CCND2: ExTRI2, TRRUST; PMID 20590664, 31966355, 12556466
- CCNE1: ExTRI2 (2 up, 1 down); PMID 30185552, 21415413, 37012388
- CCR5: ExTRI2, NTNU Curated (3 up, 0 down); PMID 15569263, 19380826, 15743889
- CD14: ExTRI2; PMID 35782903
- CD19: ExTRI2, HTRI, TFactS, DoRothEA_A (2 up, 0 down); PMID 9233624, 10337
- CD28: ExTRI2, TRRUST, TFactS, DoRothEA_A (2 up, 0 down); PMID 10510368, 11342633
- CD40LG: ExTRI2, CytReg, GEREDB, NTNU Curated (7 up, 0 down); PMID 19032775, 16393964, 24106272
- CD44: ExTRI2, TFactS, DoRothEA_A (15 up, 0 down); PMID 8628295, 10202038, 19966941, 15155664, 8666932, 15923644, 8773576, 12670907 and 3 more
- CD59: ExTRI2; PMID 33990633
- CD69: ExTRI2, TFactS; PMID 34294125, 7665567
- CDH2: ExTRI2; PMID 37817210
- CDK2: ExTRI2 (2 up, 1 down); PMID 30185552, 35886025, 37012388
- CDK4: ExTRI2 (4 up, 0 down); PMID 30185552, 20945384, 23774133, 19435811
- CDK5: ExTRI2, DoRothEA_A (6 up, 0 down); PMID 11331872, 15289351, 28641077, 15485494, 17202132, 15208659, 21253436
- CDK5R1: ExTRI2, TRRUST, DoRothEA_A (15 up, 0 down); PMID 15289351, 17117479, 24768698, 23668392, 11331872, 18247371, 28641077, 8661152 and 2 more
- CDKN1A: ExTRI2, HTRI, TRRUST, DoRothEA_A (37 up, 6 down); PMID 12690110, 20368687, 18316600, 37012388, 24384380, 17307334, 30286430, 26283511 and 17 more
- CDKN1B: ExTRI2; PMID 18554781
- CDKN1C: ExTRI2, NTNU Curated (2 up, 0 down); PMID 17986608, 18513743, 10984481, 24990820
- CDKN2A: ExTRI2 (3 up, 0 down); PMID 17696250, 25224321
- CDKN2B: ExTRI2, NTNU Curated (3 up, 0 down); PMID 20121949, 31371485
- CEBPB: ExTRI2, TFactS, DoRothEA_A; PMID 25535333, 15265859
- CFLAR: ExTRI2; PMID 20087343
- CHAT (choline O-acetyltransferase): ExTRI2; PMID 9387876
- CHGA: ExTRI2, TRRUST, TFactS, SIGNOR, NTNU Curated, DoRothEA_A (11 up, 0 down); PMID 12456801, 17889508
- CHGB: ExTRI2, NTNU Curated (4 up, 0 down); PMID 16987240, 21257751
- CHRNE (cholinergic receptor nicotinic epsilon subunit): ExTRI2, GEREDB (2 up, 0 down); PMID 15147836
- CLDN3: ExTRI2 (4 up, 0 down); PMID 27151944, 34449209, 16858414
- CLDN4: ExTRI2; PMID 34449209
- CLEC7A: ExTRI2, GEREDB (2 up, 0 down); PMID 19365618
- CLU (clusterin): ExTRI2; PMID 23838317, 15689620
- CNN2 (calponin 2): ExTRI2; PMID 37188478
- COL10A1: SIGNOR (2 up, 0 down); PMID 21931594
- COL11A1 (collagen type XI alpha 1 chain): SIGNOR (2 up, 0 down); PMID 21931594
- COL1A1: ExTRI2, GEREDB (8 up, 0 down); PMID 12553721, 28266660, 26922429, 21173153, 23863709, 34571852, 30462533
- COL1A2: ExTRI2, TFactS, NTNU Curated (5 up, 1 down); PMID 12729460, 11169739, 28266660, 16702209, 26922429, 23863709
- COL22A1: ExTRI2; PMID 33640015
- COL4A1: SIGNOR (2 up, 0 down); PMID 21931594
- COL4A2: SIGNOR (2 up, 0 down); PMID 21931594
- COL7A1: SIGNOR (2 up, 0 down); PMID 21931594
- CREBBP: ExTRI2, NTNU Curated, Pavlidis2021 (5 up, 3 down); PMID 15225550, 22488213, 19057511
- CSF1R: ExTRI2, NTNU Curated (2 up, 0 down); PMID 22772753, 33523892
- CSPG4 (chondroitin sulfate proteoglycan 4): ExTRI2, Pavlidis2021; PMID 18556777, 28536635
- CTCF: ExTRI2; PMID 35103892
- CTNNB1: ExTRI2, NTNU Curated, DoRothEA_A (3 up, 1 down); PMID 18798221, 22918686, 24975844, 34409922
- CTSD: ExTRI2; PMID 26519755
- CTSL: ExTRI2, TFactS, NTNU Curated (4 up, 0 down); PMID 9299571, 34253647, 31370861, 30732622
- CXCL1: ExTRI2, NTNU Curated (7 up, 0 down); PMID 23872552
- CXCL10: ExTRI2 (3 up, 0 down); PMID 35746681, 36154893
- CXCL3: ExTRI2 (10 up, 0 down); PMID 19303658, 12468449, 19786304, 35746681, 16423862, 23647130, 21356363, 18364083
- CXCL5: CytReg; PMID 24337575
- CXCL8 (C-X-C motif chemokine ligand 8): ExTRI2, TRRUST, CytReg (26 up, 4 down); PMID 15517885, 19837667, 17471497, 24337575, 16103054, 18281687, 19526316, 24925646 and 9 more
- CYCS: ExTRI2; PMID 15075204
- CYP19A1: ExTRI2 (2 up, 0 down); PMID 33053908
- CYP2B6: ExTRI2, TRRUST, SIGNOR, DoRothEA_A (10 up, 0 down); PMID 18303024, 19467232, 26307675
- DCC: ExTRI2; PMID 29843768
- DGKA: ExTRI2 (3 up, 0 down); PMID 34070078, 26964756
- DIABLO (diablo IAP-binding mitochondrial protein): ExTRI2 (3 up, 0 down); PMID 24842518, 24675512
- DISC1: ExTRI2 (2 up, 0 down); PMID 29868983
- DLK1: TFactS
- DLX3 (distal-less homeobox 3): ExTRI2; PMID 24749562
- DLX4: ExTRI2; PMID 9858508
- DSP: ExTRI2 (2 up, 0 down); PMID 29924937
- DUSP2: ExTRI2 (2 up, 0 down); PMID 37634599, 31932812
- DUSP4: ExTRI2, NTNU Curated (7 up, 0 down); PMID 11591707, 16849326
- EAPP: ExTRI2, HTRI, TRRUST, GEREDB, DoRothEA_A (5 up, 0 down); PMID 18588995
- EDN1: ExTRI2; PMID 12640308
- EFNA5: ExTRI2 (2 up, 0 down); PMID 37530910
- EGF: ExTRI2; PMID 20190820
- EGFR: ExTRI2, TRRUST, TFactS, DoRothEA_A (19 up, 0 down); PMID 11830539, 23763269, 17230532, 15475598, 16170359, 16750517, 29435005
- ELK1: ExTRI2, HTRI, TFactS, DoRothEA_A (2 up, 0 down); PMID 18061571, 20100814, 35103892, 9880555
- ENG: NTNU Curated; PMID 12433697
- EP300: ExTRI2, TRRUST, TFactS, Pavlidis2021, DoRothEA_A (18 up, 2 down); PMID 18798221, 20414733, 15635605, 15225550, 36910531, 23303459, 24967343, 23029358 and 1 more
- EPO: ExTRI2, Pavlidis2021 (3 up, 0 down); PMID 24695083
- EREG: ExTRI2, GEREDB (2 up, 0 down); PMID 20190820
- ESR1: ExTRI2; PMID 26683811, 30944027
- ESRRB (estrogen related receptor beta): ExTRI2; PMID 9858508
- EZH2: ExTRI2; PMID 23483971, 33009487
- F2R: ExTRI2, NTNU Curated (3 up, 0 down); PMID 17942914, 37172885, 32580633, 30400241
- F3: ExTRI2, HTRI, TRRUST, TFactS, GEREDB, NTNU Curated, Pavlidis2021, DoRothEA_A (65 up, 1 down); PMID 8576248, 10707957, 20671239, 8647847, 12600889, 15492129, 16037570, 17967787 and 31 more
- FAP: ExTRI2, TRRUST, SIGNOR (6 up, 1 down); PMID 20515787, 35951441, 26519755
- FASLG: ExTRI2, TRRUST, TFactS, CytReg, NTNU Curated, DoRothEA_A (13 up, 0 down); PMID 14563113, 19032775, 11745351, 11909874, 15155664, 15173177, 23832418, 9915863 and 3 more
- FASN: ExTRI2, DoRothEA_A; PMID 27634112
- FGF19 (fibroblast growth factor 19): ExTRI2 (2 up, 0 down); PMID 34163030
- FGF2: ExTRI2, TRRUST, TFactS, DoRothEA_A (36 up, 0 down); PMID 8702507, 26183033, 9178905, 27521890, 10779383, 20053757, 37978868, 19706684 and 17 more
- FGFR4: ExTRI2 (2 up, 0 down); PMID 34163030
- FLT1: ExTRI2, HTRI, TRRUST, TFactS, NTNU Curated, DoRothEA_A (11 up, 0 down); PMID 10828020, 10669633, 22197494, 12689920
- FLT4: ExTRI2; PMID 26147525
- FN1 (fibronectin 1): ExTRI2, HTRI, TRRUST, TFactS, DoRothEA_A (22 up, 0 down); PMID 15608673, 9933644, 10783396, 16138117, 19914350, 26279418, 19628764, 37172885 and 7 more
- FOS: ExTRI2, GOA (8 up, 0 down); PMID 8336701, 8349585, 28602698, 31013265, 35727266, 2513479, 9379855, 26573109 and 2 more
- FOXD2: ExTRI2 (3 up, 0 down); PMID 30929558
- FOXO1: ExTRI2; PMID 29422863
- FOXO3: ExTRI2; PMID 19050264
- FSHB: ExTRI2; PMID 8090684, 20067899
- FYN: ExTRI2, GEREDB (3 up, 0 down); PMID 19131339, 26136341
- FZD1: ExTRI2; PMID 18715140
- GAB1: ExTRI2 (2 up, 0 down); PMID 33211275
- GABRA2: ExTRI2; PMID 25708312
- GABRA4: ExTRI2; PMID 25708312
- GAD1: ExTRI2, GEREDB (7 up, 0 down); PMID 18606818, 26812044, 25272348, 24874453
- GADD45A: ExTRI2, NTNU Curated (10 up, 1 down); PMID 15616591, 25004251, 27720869, 33009487, 33477921, 9566896, 26124921, 27190312 and 1 more
- GADD45B: ExTRI2, NTNU Curated (2 up, 0 down); PMID 15616591, 19834918, 27190312, 19361540
- GAL: ExTRI2; PMID 33692491
- GAS1: ExTRI2; PMID 33990633
- GCLC: ExTRI2, NTNU Curated (11 up, 0 down); PMID 19798679, 22174042, 36809385
- GCLM (glutamate-cysteine ligase modifier subunit): ExTRI2 (2 up, 0 down); PMID 36809385
- GDF15: ExTRI2, TRRUST, TFactS, SIGNOR, GEREDB, DoRothEA_A (26 up, 1 down); PMID 17715378, 14662774, 18801729, 27634112, 22648623, 15509713, 34681812, 24440808 and 10 more
- GDNF (glial cell derived neurotrophic factor): ExTRI2, TRRUST, NTNU Curated, DoRothEA_A (28 up, 0 down); PMID 9729303, 19721135, 21354245, 23373701, 25201174, 28187447, 26018265, 33766751 and 1 more
- GFAP: ExTRI2, NTNU Curated (5 up, 0 down); PMID 20414733, 25631712, 25613134
- GGPS1: ExTRI2, TRRUST, DoRothEA_A (6 up, 0 down); PMID 21983072, 21224049, 21321112, 26988763, 23478574
- GLB1: ExTRI2 (2 up, 0 down); PMID 11027564, 9681412
- GLI1: ExTRI2; PMID 27002148
- GLI2: ExTRI2; PMID 27002148
- GMCL1: ExTRI2; PMID 36809385
- GNA11: ExTRI2 (3 up, 0 down); PMID 23802749, 25192965
- GNAQ: ExTRI2, GEREDB, Pavlidis2021 (8 up, 0 down); PMID 18989526, 16995904, 23802749, 25192965
- GNRH1: ExTRI2 (4 up, 0 down); PMID 17379398
- GP1BA: ExTRI2; PMID 33207739
- GRIA1: ExTRI2; PMID 23569253
- GRIN1: ExTRI2; PMID 24269917, 9030712, 34592350, 9038213, 19322670
- GRIN2A: ExTRI2; PMID 14720220
- GRK2: ExTRI2 (3 up, 0 down); PMID 29905975
- GSN: ExTRI2, NTNU Curated (3 up, 0 down); PMID 18204200
- H19: ExTRI2 (2 up, 0 down); PMID 26376677, 30815865
- HAND2: ExTRI2; PMID 35103892
- HBEGF: ExTRI2, NTNU Curated (3 up, 0 down); PMID 20190820, 31530804
- HGF: ExTRI2; PMID 11327726
- HIF1A: ExTRI2, HTRI, TRRUST, NTNU Curated, Pavlidis2021, DoRothEA_A (14 up, 0 down); PMID 18506761, 20448047, 37530910, 19220706
- HMGB1: ExTRI2 (3 up, 0 down); PMID 33297605, 35820641, 23152075
- HMOX1: ExTRI2, TFactS, NTNU Curated (9 up, 0 down); PMID 11222374, 20417178, 22878149, 21354100, 30459596
- HNF1A: ExTRI2 (4 up, 0 down); PMID 30185552, 34772911
- HNF4A: ExTRI2; PMID 18303024
- HPSE: ExTRI2, TRRUST, SIGNOR, Pavlidis2021 (35 up, 2 down); PMID 15709168, 16007175, 17656651, 20403028, 16093249, 14522979, 26415733, 32477959 and 10 more
- HRAS: ExTRI2; PMID 29858072
- HSPA4: ExTRI2; PMID 17494953
- HYAL1: ExTRI2, TRRUST, SIGNOR, DoRothEA_A (4 up, 0 down); PMID 18718911
- ICAM1: ExTRI2, TFactS, NTNU Curated (22 up, 0 down); PMID 15155664, 8666932, 8773576, 12142346, 24386503, 28639574, 25638724, 31284541 and 9 more
- ID1: ExTRI2, NTNU Curated (7 up, 0 down); PMID 18842581, 21506108, 26348574, 8628310, 27022132, 25031707
- ID2: ExTRI2, NTNU Curated, Pavlidis2021 (8 up, 0 down); PMID 17631285
- ID3 (inhibitor of DNA binding 3): ExTRI2, GEREDB (4 up, 0 down); PMID 17878368, 12165491, 17922653, 16216350
- IFI30: ExTRI2; PMID 14557062
- IFNG: ExTRI2, TRRUST, TFactS, CytReg, DoRothEA_A (2 up, 1 down); PMID 8900159, 19915002, 34562454
- IGF1: ExTRI2; PMID 15958557, 31466866
- IGF1R (insulin like growth factor 1 receptor): ExTRI2, NTNU Curated (13 up, 0 down); PMID 19965784, 22115966, 31466866
- IGF2: ExTRI2, HTRI, TRRUST, TFactS, DoRothEA_A (15 up, 0 down); PMID 9610618, 8634146, 10606246, 11336542, 8276819, 8755514, 32216968, 16382041 and 2 more
- IGFBP4: ExTRI2; PMID 21166939
- IGFBP6: ExTRI2, NTNU Curated (2 up, 0 down); PMID 20635349
- IL11: ExTRI2; PMID 35041980
- IL12A: NTNU Curated; PMID 15289351, 17117479
- IL13: ExTRI2, CytReg, GEREDB (10 up, 2 down); PMID 21841136, 16317093, 17556359, 18569387
- IL15: CytReg; PMID 19032775
- IL17A: ExTRI2; PMID 31611276
- IL1B: ExTRI2, GEREDB (10 up, 1 down); PMID 16601242, 12734378, 15569263, 12468449, 22345187, 11606484, 20363028, 24883066 and 6 more
- IL2: ExTRI2, TRRUST, TFactS, CytReg, NTNU Curated, DoRothEA_A (12 up, 1 down); PMID 12560487, 9756940, 17142725, 19915002, 10656874, 7673240, 8773576, 20680391 and 2 more
- IL2RB: ExTRI2, TRRUST, TFactS, DoRothEA_A (3 up, 0 down); PMID 9199305, 20585888, 15752766
- IL3: ExTRI2, TRRUST, TFactS, CytReg, GEREDB, DoRothEA_A (6 up, 1 down); PMID 8035792, 19426596, 19379579
- IL4: ExTRI2, CytReg (10 up, 1 down); PMID 19915002, 21841136, 17556359
- IL6: ExTRI2, TRRUST, TFactS, DoRothEA_A (12 up, 3 down); PMID 15517885, 18281687, 15958557, 31312026, 25028387, 25638726, 26115646, 29787794 and 8 more
- INS: ExTRI2, NTNU Curated (3 up, 0 down); PMID 16543365, 25044225
- ITGAX: ExTRI2; PMID 23766264
- ITGB3: ExTRI2; PMID 33207739
- JAG1: ExTRI2; PMID 17200211, 33589499, 35562782
- JUN: ExTRI2, TFactS, DoRothEA_A (3 up, 1 down); PMID 28602698, 15640148, 35727266, 22143198
- JUNB: ExTRI2; PMID 34294125
- KCNJ2: ExTRI2; PMID 31900593
- KDR: ExTRI2 (4 up, 0 down); PMID 36371601
- KIT: ExTRI2 (3 up, 0 down); PMID 28965972
- KL: ExTRI2, GEREDB (6 up, 0 down); PMID 19913601, 32347987
- KLF4: ExTRI2, NTNU Curated (6 up, 0 down); PMID 22854048, 37762678, 35746681, 28256619
- KLF5: ExTRI2, NTNU Curated (12 up, 0 down); PMID 11795310, 10865841, 15098654, 10532946, 15077182, 26621868, 31201921, 28799539
- KLK7: ExTRI2 (5 up, 0 down); PMID 33276948
- KPNB1: ExTRI2; PMID 24385009
- LCN2: ExTRI2 (5 up, 0 down); PMID 36440239, 30557604
- LDLR: ExTRI2, HTRI, TRRUST, NTNU Curated, DoRothEA_A (10 up, 0 down); PMID 12235180, 12947119, 8398902, 19804198, 16563127
- LEP: ExTRI2 (5 up, 0 down); PMID 30846562, 30417207, 36246998
- LGR5: ExTRI2; PMID 21436631
- LHB: ExTRI2, TRRUST, TFactS, SIGNOR, NTNU Curated, Pavlidis2021, DoRothEA_A (26 up, 1 down); PMID 10319325, 19106114, 19095772, 9614069, 16087728, 22865884, 11518799, 11682622 and 14 more
- LHCGR: ExTRI2, TFactS, GEREDB (3 up, 0 down); PMID 12021067, 17032742
- LIF: ExTRI2 (2 up, 0 down); PMID 35041980, 36335669
- LINC01116: ExTRI2 (2 up, 0 down); PMID 34090440
- LINC01503: ExTRI2 (2 up, 0 down); PMID 33145887
- LINCMD1: ExTRI2; PMID 37287279
- LIX1L: ExTRI2; PMID 33746084
- LMTK2: TRRUST, DoRothEA_A (2 up, 0 down); PMID 15289351
- LTC4S: ExTRI2; PMID 21495793
- LYPLA1: ExTRI2; PMID 17657432
- LYVE1: ExTRI2 (2 up, 0 down); PMID 35190753
- MAOA: ExTRI2; PMID 30021838, 15279563
- MAOB: ExTRI2, NTNU Curated (5 up, 0 down); PMID 11956220, 30738894, 14697878, 15279563
- MAP1LC3A: ExTRI2, NTNU Curated; PMID 20479004, 26708617
- MAP1LC3B: ExTRI2 (2 up, 0 down); PMID 18830406, 20889906, 28939554
- MAP2K7: ExTRI2 (2 up, 0 down); PMID 23468876
- MAPK1: ExTRI2; PMID 33732380
- MAPK8: ExTRI2 (2 up, 0 down); PMID 26573109, 23715767
- METTL3: ExTRI2 (5 up, 0 down); PMID 37558013, 37268752, 35659339
- MGP: ExTRI2; PMID 32257220
- MICU1: ExTRI2; PMID 32317369, 32956979
- MIF: ExTRI2 (2 up, 0 down); PMID 35115654, 20363028
- MIR141 (microRNA 141): ExTRI2; PMID 21238947
- MIR203A: ExTRI2 (2 up, 0 down); PMID 33659248, 27244890
- MIR26A1: ExTRI2; PMID 21903578
- MIR27A: ExTRI2; PMID 32071155, 24244514
- MIR373: ExTRI2; PMID 29477657
- MKX: ExTRI2; PMID 28266660
- MMP1 (matrix metallopeptidase 1): ExTRI2 (11 up, 0 down); PMID 32317080, 33449301
- MMP14: ExTRI2, TRRUST, TFactS, GOA, DoRothEA_A (20 up, 0 down); PMID 17158885, 14979875, 10428849, 17393098, 12118097, 17099140, 18568943, 33650647
- MMP2: ExTRI2, NTNU Curated (6 up, 3 down); PMID 22885662, 17099140, 30845713, 29977360, 15469929
- MMP9: ExTRI2, GEREDB (14 up, 8 down); PMID 20472833, 30396177, 20332214, 34571852, 29259250, 30224721, 31201921, 32708426 and 5 more
- MNDA: ExTRI2; PMID 18165224
- MRGPRF: ExTRI2; PMID 16840354, 20861250
- MST1R: Pavlidis2021 (2 up, 0 down); PMID 22095683
- MT3: ExTRI2; PMID 8035803
- MTCH1: ExTRI2 (2 up, 0 down); PMID 26692143
- MUC5AC: ExTRI2 (3 up, 0 down); PMID 28602698, 29787794
- MYC: ExTRI2, DoRothEA_A; PMID 33980611
- MYH10: ExTRI2, GEREDB; PMID 11795310, 14697297
- MYH6: NTNU Curated (2 up, 0 down); PMID 2071571
- MYOG: ExTRI2; PMID 15208659
- NAB2: ExTRI2, HTRI, TRRUST, SIGNOR, GEREDB, NTNU Curated, DoRothEA_A (19 up, 2 down); PMID 16260776, 20506119, 19374880, 19888474, 17967787, 20690147, 11111043, 20489156 and 2 more
- NCAN: Pavlidis2021; PMID 18556777
- NCMAP: ExTRI2; PMID 18650334
- NDRG1: ExTRI2, NTNU Curated (9 up, 4 down); PMID 17909017, 20348948, 23212942, 31253870, 21475898, 29719592, 35982887
- NEFL (neurofilament light chain): ExTRI2 (2 up, 0 down); PMID 8180132
- NFKB1: TRRUST, NTNU Curated, DoRothEA_A (3 up, 0 down); PMID 10671503, 9053449
- NGB: ExTRI2, NTNU Curated (3 up, 1 down); PMID 22239089
- NGF (nerve growth factor): ExTRI2 (2 up, 0 down); PMID 8483478, 16926281
- NGFR: ExTRI2, NTNU Curated (7 up, 0 down); PMID 17916431, 8846003, 29749806, 34331820
- NME1: ExTRI2 (2 up, 0 down); PMID 33436746
- NOL3: ExTRI2; PMID 20452974, 25623071, 36635597
- NOLC1: ExTRI2 (2 up, 0 down); PMID 22431919
- NOS2: ExTRI2 (2 up, 0 down); PMID 17384085, 20615570
- NPY: ExTRI2, GEREDB, NTNU Curated; PMID 9572272, 24552706
- NR3C1: ExTRI2, NTNU Curated (11 up, 0 down); PMID 15220929, 16262207, 17301183, 17853270, 22826348, 9015328, 10804232, 20413910 and 13 more
- NR4A1: ExTRI2, NTNU Curated (4 up, 0 down); PMID 8413214, 9858508
- NTSR1: ExTRI2; PMID 18378044
- OSM: ExTRI2, CytReg (3 up, 0 down); PMID 19032775, 21251399, 20615570
- PARP1: ExTRI2 (2 up, 0 down); PMID 36498926, 25710185
- PCSK2: ExTRI2, TRRUST, TFactS, SIGNOR, GEREDB, DoRothEA_A (5 up, 0 down); PMID 9359835
- PCYT2: ExTRI2 (2 up, 0 down); PMID 18583706
- PDGFA: ExTRI2, HTRI, NTNU Curated, DoRothEA_A (28 up, 1 down); PMID 9351401, 9242190, 7499234, 10982796, 11348873, 15297375, 16103054, 9321833 and 17 more
- PDGFB: ExTRI2, TRRUST, TFactS, DoRothEA_A (14 up, 0 down); PMID 16092976, 8596917, 11222751, 21368226, 18583239, 9488709, 12631347, 25028387 and 5 more
- PDGFC: ExTRI2, TRRUST, TFactS, SIGNOR, DoRothEA_A (12 up, 1 down); PMID 15247255, 18272536, 16951379
- PDP1: ExTRI2 (2 up, 0 down); PMID 37738652
- PDX1: ExTRI2, NTNU Curated (11 up, 1 down); PMID 17150967, 35409280, 21257751, 16543365, 25044225
- PENK: ExTRI2, GEREDB (2 up, 0 down); PMID 7948847
- PER1: ExTRI2, Pavlidis2021 (9 up, 0 down); PMID 19616057, 26471974
- PER2: ExTRI2, NTNU Curated, Pavlidis2021 (14 up, 0 down); PMID 23816566, 35398375, 26471974
- PGF: ExTRI2 (5 up, 0 down); PMID 27980400, 29722565, 31530804
- PHLDA2 (pleckstrin homology like domain family A member 2): ExTRI2; PMID 10984481
- PKD2: NTNU Curated; PMID 9359835
- PLAT (plasminogen activator, tissue type): ExTRI2; PMID 19747485
- PLAU: ExTRI2, TRRUST, TFactS, DoRothEA_A (3 up, 0 down); PMID 21283769, 31284541
- PLAUR: TRRUST, DoRothEA_A (2 up, 0 down); PMID 21283769
- PLCB1: ExTRI2 (2 up, 0 down); PMID 25192965
- PLK2: ExTRI2; PMID 17671831
- PNMT: ExTRI2, TFactS, GEREDB, NTNU Curated (52 up, 0 down); PMID 10685, 20654592, 16926281, 9254668, 9795195, 19539715, 7744747, 11259503 and 21 more
- POMC: ExTRI2 (3 up, 0 down); PMID 32705506
- PPP1R13B: ExTRI2 (3 up, 0 down); PMID 28594407
- PPP1R1B (protein phosphatase 1 regulatory inhibitor subunit 1B): ExTRI2, NTNU Curated (5 up, 0 down); PMID 22593050
- PPP3CA: ExTRI2 (8 up, 0 down); PMID 21995436, 15492009
- PRDM1: ExTRI2, NTNU Curated (2 up, 0 down); PMID 18604866
- PRKCE: ExTRI2, NTNU Curated (4 up, 0 down); PMID 20733009, 23427086, 18945988
- PROX1: ExTRI2 (2 up, 0 down); PMID 35190753
- PTEN: ExTRI2, TRRUST, TFactS, GEREDB, NTNU Curated, DoRothEA_A (36 up, 4 down); PMID 17516844, 20514024, 20959484, 20862322, 16138117, 17330857, 21297666, 30015900 and 27 more
- PTGDR: ExTRI2; PMID 34772911
- PTGES: ExTRI2, TRRUST, SIGNOR, GEREDB, DoRothEA_A (40 up, 2 down); PMID 21983014, 20688046, 15314505, 17014826, 12034740, 15023995, 19115247, 20546888 and 17 more
- PTGS2: ExTRI2, TRRUST, GEREDB, DoRothEA_A (13 up, 3 down); PMID 15517885, 20624458, 20546888, 17032742, 25129543, 18554781, 25803847, 25486203 and 4 more
- PTK2 (protein tyrosine kinase 2): ExTRI2; PMID 10380885
- PTP4A1: ExTRI2, TRRUST, TFactS, DoRothEA_A (4 up, 0 down); PMID 9988683
- PTPRZ1: ExTRI2, Pavlidis2021 (6 up, 0 down); PMID 18556777
- RAD51: ExTRI2, TFactS (2 up, 0 down); PMID 16398215, 24781030
- RAF1: ExTRI2 (2 up, 0 down); PMID 23468876
- RAG2: ExTRI2, GEREDB, NTNU Curated; PMID 17922653
- RAMP3: ExTRI2; PMID 33990633
- RBL2: TRRUST, DoRothEA_A (2 up, 0 down); PMID 22431919
- RBM25: ExTRI2; PMID 35997641
- RCAN1 (regulator of calcineurin 1): ExTRI2, NTNU Curated (2 up, 0 down); PMID 19124655, 24218457
- RHOA: ExTRI2; PMID 35563324
- RRAD: NTNU Curated (2 up, 0 down); PMID 21559360
- RUNX2: ExTRI2; PMID 33202358
- S100A7: ExTRI2; PMID 25256120
- SCN5A: ExTRI2; PMID 31900593
